MNXR197623: reaction in the MetaNetX namespace

Reaction: UDP (MNXM1102128) + curcumin 4'-O-beta-D-gentiotetraside (MNXM1364825) + H(+) (MNXM1) = UDP-alpha-D-glucose (MNXM1364019) + curcumin 4'-O-beta-D-gentiotrioside (MNXM1364800)
Mass and charge balanced.
Compounds:
- UDP (MNXM1102128; chebi:58223), C9H11N2O12P2, charge -3, SMILES O=C1C=CN([C@@H]2O[C@H](COP(=O)([O-])OP(=O)([O-])[O-])[C@@H](O)[C@H]2O)C(=O)N1
- curcumin 4'-O-beta-D-gentiotetraside (MNXM1364825; metacycM:CPD-14836), C45H60O26, charge 0, SMILES COC1=CC(/C=C/C(=O)/C=C(O)/C=C/C2=CC(OC)=C(O)C=C2)=CC=C1O[C@@H]1O[C@H](CO[C@@H]2O[C@H](CO[C@@H]3O[C@H](CO[C@@H]4O[C@H](CO)[C@@H](O)[C@H](O)[C@H]4O)[C@@H](O)[C@H](O)[C@H]3O)[C@@H](O)[C@H](O)[C@H]2O)[C@@H](O)[C@H](O)[C@H]1O
- H(+) (MNXM1; mnx:PROTON), H, charge 1, SMILES [H+]
- UDP-alpha-D-glucose (MNXM1364019; chebi:58885), C15H22N2O17P2, charge -2, SMILES O=C1C=CN([C@@H]2O[C@H](COP(=O)([O-])OP(=O)([O-])O[C@H]3O[C@H](CO)[C@@H](O)[C@H](O)[C@H]3O)[C@@H](O)[C@H]2O)C(=O)N1
- curcumin 4'-O-beta-D-gentiotrioside (MNXM1364800; metacycM:CPD-14835), C39H50O21, charge 0, SMILES COC1=CC(/C=C/C(=O)/C=C(O)/C=C/C2=CC(OC)=C(O)C=C2)=CC=C1O[C@@H]1O[C@H](CO[C@@H]2O[C@H](CO[C@@H]3O[C@H](CO)[C@@H](O)[C@H](O)[C@H]3O)[C@@H](O)[C@H](O)[C@H]2O)[C@@H](O)[C@H](O)[C@H]1O
EC numbers: 2.4.1

The same reaction in each source database:
- MetaCyc RXN-13814: UDP-alpha-D-glucose + curcumin 4'-O-beta-D-gentiotrioside => curcumin 4'-O-beta-D-gentiotetraside + UDP + H+
